Clonidine
Simiiformes sp., Comparative Toxicogenomics Database, MeSH D003000

Effects on cell and tissue processes:
- Clonidine affects regulation of blood pressure, in Brain (PMID 7202484)
- Clonidine affects vasoconstriction, in Brain (PMID 7202484)
- Clonidine affects vasoconstriction, in Carotid Arteries (PMID 7202484)
- Clonidine affects vasoconstriction, in Veins (PMID 3656788)
